MNXR117529: alpha-D-xyloside xylohydrolase

Reaction: alpha-D-Xylp-(1->6)-D-Glcp + H2O = D-glucose + alpha-D-xylose
Mass and charge balanced.
Compounds:
- alpha-D-Xylp-(1->6)-D-Glcp (MNXM11924; chebi:147661), C11H20O10, charge 0, SMILES OC1O[C@H](CO[C@H]2OC[C@@H](O)[C@H](O)[C@H]2O)[C@@H](O)[C@H](O)[C@H]1O
- H2O (WATER; mnx:WATER), H2O, charge 0, SMILES [H]O[H]
- D-glucose (MNXM1364061; chebi:4167), C6H12O6, charge 0, SMILES OC[C@H]1OC(O)[C@H](O)[C@@H](O)[C@@H]1O
- alpha-D-xylose (MNXM146363; chebi:28518), C5H10O5, charge 0, SMILES O[C@@H]1[C@@H](O)[C@@H](O)OC[C@H]1O
EC numbers: 3.2.1.177 (alpha-D-xyloside xylohydrolase)

The same reaction in each source database:
- MetaCyc RXN-12402: isoprimeverose + H2O => D-glucopyranose + alpha-D-xylopyranose
- ModelSEED rxn42347: H2O + Xyl-alpha(1,6)-Glc = D-Glucose + alpha-D-Xylose
